Triprolidine (INN)
KEGG drug D08648

Properties:
* Formula: C19H22N2
* Exact mass: 278.1783
* Mol weight: 278.39

Efficacy:
* Antiallergic, H1 receptor antagonist

Targets:
* HRH1

Pathways of the targets:
* Neuroactive ligand-receptor interaction (hsa04080)
* Inflammatory mediator regulation of TRP channels (hsa04750)

Interactions:
* Drug interaction

Class:
* Anti-allergic agent
* DG01557  Histamine receptor antagonist
* DG01482  Histamine receptor H1 antagonist

Classification:
* Anatomical Therapeutic Chemical (ATC) classification > R RESPIRATORY SYSTEM > R06 ANTIHISTAMINES FOR SYSTEMIC USE > R06A ANTIHISTAMINES FOR SYSTEMIC USE > R06AX Other antihistamines for systemic use > R06AX07 Triprolidine
* Risk category of Japanese OTC drugs > Second-class OTC drugs > Inorganic and organic chemicals > Triprolidine
* Drug groups > Anti-allergic agent > DG01557  Histamine receptor antagonist > DG01482  Histamine receptor H1 antagonist > DG01111  Triprolidine
* Target-based classification of drugs > G Protein-coupled receptors > Rhodopsin family > Histamine > HRH1

Comment:
* ATC code: R06AX07
* Chemical structure group: DG01111

Cross-references:
* CAS: 486-12-4
* PubChem: 96025331
* LigandBox: D08648
* NIKKAJI: J6.005D
